Reactions and enzymes of one metabolic pathway
1. FMNH2 + NADP+ = FMN + NADPH + H+
   enzyme: ferredoxin-NADP+ reductase (EC 1.18.1.2) [Escherichia coli K-12 fpr; Arabidopsis thaliana LFNR1, LFNR2, RFNR1, RFNR2; Bacillus subtilis subsp. subtilis str. 168 ycgT, yumC];  (EC 1.5.1); flavin reductase (NADPH) (EC 1.5.1.30) [Homo sapiens BLVRB; Mus musculus Blvrb]; flavin reductase (NADH) (EC 1.5.1.36); FMN reductase (NADPH) (EC 1.5.1.38) [Saccharomyces cerevisiae S288C ARO2; Escherichia coli K-12 ssuE; Bacillus subtilis subsp. subtilis str. 168 nfrA1]; FMN reductase [NAD(P)H] (EC 1.5.1.39) [Saccharomyces cerevisiae S288C LOT6; Bacillus subtilis subsp. subtilis str. 168 nfrA2]; riboflavin reductase [NAD(P)H] (EC 1.5.1.41) [Escherichia coli K-12 fre]; FMN reductase (NADH) (EC 1.5.1.42) [Escherichia coli K-12 rutF]; FAD reductase [NAD(P)H] (EC 1.5.1.45)
   note: see R05705 (NADH); natural substrates
   ids: KEGG R05706; MetaCyc FMNREDUCT-RXN,RXN-12444; SABIO-RK 5302; BRENDA BR36899
2. an alkanesulfonate + FMNH2 + O2 = an aldehyde + FMN + sulfite + H2O
   enzyme: alkanesulfonate monooxygenase (EC 1.14.14.5) [Escherichia coli K-12 ssuD; Bacillus subtilis subsp. subtilis str. 168 ssuD]
   note: natural substrates, generic
   ids: KEGG R07210; MetaCyc RXN0-280; BRENDA BR40409
Gene names in square brackets are Swiss-Prot proteins with that EC number.

Pathway: two-component alkanesulfonate monooxygenase (MetaCyc pathway; reactions matched in BKMS-react)